hexadecasphinganine + a fatty acyl-CoA = N-acylhexadecasphinganine + CoA + H(+)
Rhea reaction RHEA:44692

Left side:
- hexadecasphinganine [hexadecasphinganine(1+)]: CHEBI:71009; formula C16H36NO2, charge 1; SMILES CCCCCCCCCCCCC[C@@H](O)[C@@H]([NH3+])CO
- a fatty acyl-CoA [fatty acyl-CoA(4−)]: CHEBI:77636; formula C22H31N7O17P3SR, charge -4; SMILES *C(=O)SCCNC(=O)CCNC(=O)[C@H](O)C(C)(C)COP(=O)([O-])OP(=O)([O-])OC[C@H]1O[C@@H](n2cnc3c(N)ncnc32)[C@H](O)[C@@H]1OP(=O)([O-])[O-]
Right side:
- N-acylhexadecasphinganine: CHEBI:82881; formula C17H34NO3R, charge 0; SMILES [1*]C(=O)N[C@@H](CO)[C@H](O)CCCCCCCCCCCCC
- CoA [coenzyme A(4−)]: CHEBI:57287; formula C21H32N7O16P3S, charge -4; SMILES CC(C)(COP(=O)([O-])OP(=O)([O-])OC[C@H]1O[C@@H](n2cnc3c(N)ncnc32)[C@H](O)[C@@H]1OP(=O)([O-])[O-])[C@@H](O)C(=O)NCCC(=O)NCCS
- H(+) [hydron]: CHEBI:15378; formula H, charge 1; SMILES [H+]
Reaction SMILES (left to right): CCCCCCCCCCCCC[C@@H](O)[C@@H]([NH3+])CO.*C(=O)SCCNC(=O)CCNC(=O)[C@H](O)C(C)(C)COP(=O)([O-])OP(=O)([O-])OC[C@H]1O[C@@H](N2C=NC3=C2N=CN=C3N)[C@H](O)[C@@H]1OP(=O)([O-])[O-]>>[1*]C(=O)N[C@@H](CO)[C@H](O)CCCCCCCCCCCCC.CC(C)(COP(=O)([O-])OP(=O)([O-])OC[C@H]1O[C@@H](N2C=NC3=C2N=CN=C3N)[C@H](O)[C@@H]1OP(=O)([O-])[O-])[C@@H](O)C(=O)NCCC(=O)NCCS.[H+]
Status: approved, chemically balanced.
Specific form of: a sphingoid base + a fatty acyl-CoA = an N-acyl-sphingoid base + CoA + H(+) (RHEA:53424)
General form of 2 reaction(s):
- hexadecasphinganine + hexadecanoyl-CoA = N-hexadecanoylhexadecasphinganine + CoA + H(+) (RHEA:43040)
- hexadecasphinganine + octadecanoyl-CoA = N-octadecanoylhexadecasphinganine + CoA + H(+) (RHEA:43044)
